A KEGG ortholog group

Functional classification:
KEGG Orthology (KO) > Brite Hierarchies > Protein families: metabolism > Protein kinases
Enzymes > 2. Transferases > 2.7  Transferring phosphorus-containing groups > 2.7.11  Protein-serine/threonine kinases > 2.7.11.17  Ca2+/calmodulin-dependent protein kinase
Protein kinases > Serine/threonine kinases: CAMK group > CAMK1 family [OT]

Name of this ortholog: pregnancy upregulated non-ubiquitously expressed CaM kinase
KEGG ortholog K08795
Symbol: PNCK
EC: 2.7.11.17

Genes in model organisms:
Homo sapiens (human): PNCK
Mus musculus (house mouse): Pnck
Rattus norvegicus (rat): Pnck
Danio rerio (zebrafish): pnck

References:
Naito Y et al. Isoform-specific activation and structural diversity of calmodulin kinase I. J Biol Chem 272:32704-8 (1997) PMID:9405489
